Pathway figure: Targeting Metabolic Remodeling in Glioblastoma Multiforme
Paper: Targeting Metabolic Remodeling in Glioblastoma Multiforme. Amparo Wolf, et al. Oncotarget. 2010 Nov;1(7):552-562. PMC3035636, F1
Text mining of the figure suggests these Homo sapiens genes: HK2, MYC, LDHA, IDH1

Caption: Enzymes of glycolysis, the pentose phosphate pathway, fatty acid and glutamine metabolism and their regulation by known oncogenes and tumor suppressor genes in proliferating cells. Growth factor/PI3K/AKT signaling stimulates glucose uptake and flux through the early part of glycolysis. Tyrosine kinase signaling negatively regulates flux through at PKM2, making glycolytic intermediates available for macromolecular synthesis. Myc has been found to promote glutamine metabolism and inhibit oxidative metabolism by activating PDK. p53 decreases metabolic flux through glycolysis in response to cell stress.
